vitamin D3 24-hydroxylase
Rhea reaction RHEA:24972

Enzyme classification: EC 1.14.15.16, vitamin D3 24-hydroxylase
Equation: calcitetrol + 2 reduced [adrenodoxin] + O2 + 2 H(+) = (1S)-1,25-dihydroxy-24-oxocalciol + 2 oxidized [adrenodoxin] + 2 H2O
Left side:
- calcitetrol: CHEBI:47799; formula C27H44O4, charge 0; SMILES C=C1/C(=C\C=C2/CCC[C@]3(C)[C@@H]([C@H](C)CC[C@@H](O)C(C)(C)O)CC[C@@H]23)C[C@@H](O)C[C@@H]1O
- O2 [dioxygen]: CHEBI:15379; formula O2, charge 0; SMILES O=O
- 2 x reduced [adrenodoxin]: GENERIC:9998; reactive part [2Fe-2S](1+) (CHEBI:33738)
- 2 x H(+) [hydron]: CHEBI:15378; formula H, charge 1; SMILES [H+]
Right side:
- (1S)-1,25-dihydroxy-24-oxocalciol: CHEBI:47812; formula C27H42O4, charge 0; SMILES C=C1/C(=C\C=C2/CCC[C@]3(C)[C@@H]([C@H](C)CCC(=O)C(C)(C)O)CC[C@@H]23)C[C@@H](O)C[C@@H]1O
- 2 x oxidized [adrenodoxin]: GENERIC:9999; reactive part [2Fe-2S](2+) (CHEBI:33737)
- 2 x H2O [water]: CHEBI:15377; formula H2O, charge 0; SMILES O
Reaction SMILES (left to right): [H][C@@]12CC[C@]([H])([C@H](C)CC[C@@H](O)C(C)(C)O)[C@@]1(C)CCC/C2=C\C=C1\C[C@@H](O)C[C@H](O)C1=C.S1[Fe]S[Fe+]1.S1[Fe]S[Fe+]1.O=O.[H+].[H+]>>[H][C@@]12CC[C@]([H])([C@H](C)CCC(=O)C(C)(C)O)[C@@]1(C)CCC/C2=C\C=C1\C[C@@H](O)C[C@H](O)C1=C.S1[Fe+]S[Fe+]1.S1[Fe+]S[Fe+]1.[H]O[H].[H]O[H]
Status: approved, chemically balanced.

Enzymes curated in Swiss-Prot (3 proteins, 3 organisms):
- Homo sapiens (Human): CYP24A1, 1,25-dihydroxyvitamin D(3) 24-hydroxylase, mitochondrial (Q07973; physiological direction left-to-right; experimental; PMID:16617161, PMID:21675912, PMID:24893882)
- Rattus norvegicus (Rat): Cyp24a1, 1,25-dihydroxyvitamin D(3) 24-hydroxylase, mitochondrial (Q09128; physiological direction left-to-right; experimental; PMID:10231362, PMID:16617161)
- Mus musculus (Mouse): Cyp24a1, 1,25-dihydroxyvitamin D(3) 24-hydroxylase, mitochondrial (Q64441; physiological direction left-to-right; by similarity)

Literature: PMID:15358094, PMID:16617161, PMID:24893882, PMID:15544953
